Reaction: 1,2-Diacyl-sn-glycerol(20:5(5Z,8Z,11Z,14Z,17Z)/20:5(5Z,8Z,11Z,14Z,17Z)) + Phosphatidylcholine(22:6(4Z,7Z,10Z,13Z,16Z,19Z)/20:5(5Z,8Z,11Z,14Z,17Z)) = 1-22:6(4Z,7Z,10Z,13Z,16Z,19Z)-2-lysophosphatidylcholine + Triacylglycerol (20:5(5Z,8Z,11Z,14Z,17Z)/20:5(5Z,8Z,11Z,14Z,17Z)/20:5(5Z,8Z,11Z,14Z,17Z))
Not balanced or not checked.
Compounds:
- 1,2-Diacyl-sn-glycerol(20:5(5Z,8Z,11Z,14Z,17Z)/20:5(5Z,8Z,11Z,14Z,17Z)) (MNXM1091561; biggM:12dgr205n3)
- Phosphatidylcholine(22:6(4Z,7Z,10Z,13Z,16Z,19Z)/20:5(5Z,8Z,11Z,14Z,17Z)) (MNXM1093821; biggM:pc226n3205n3)
- 1-22:6(4Z,7Z,10Z,13Z,16Z,19Z)-2-lysophosphatidylcholine (MNXM1091655; biggM:1agpc226)
- Triacylglycerol (20:5(5Z,8Z,11Z,14Z,17Z)/20:5(5Z,8Z,11Z,14Z,17Z)/20:5(5Z,8Z,11Z,14Z,17Z)) (MNXM1094232; biggM:tag205n3205n3205n3)

The same reaction in each source database:
- BiGG: 1-22:6(4Z,7Z,10Z,13Z,16Z,19Z)-2-lysophosphatidylcholine + Triacylglycerol (20:5(5Z,8Z,11Z,14Z,17Z)/20:5(5Z,8Z,11Z,14Z,17Z)/20:5(5Z,8Z,11Z,14Z,17Z)) = 1,2-Diacyl-sn-glycerol(20:5(5Z,8Z,11Z,14Z,17Z)/20:5(5Z,8Z,11Z,14Z,17Z)) + Phosphatidylcholine(22:6(4Z,7Z,10Z,13Z,16Z,19Z)/20:5(5Z,8Z,11Z,14Z,17Z))

Names: Phospholipid: diacylglycerol acyltransferase (20:5(5Z,8Z,11Z,14Z,17Z)/20:5(5Z,8Z,11Z,14Z,17Z)/20:5(5Z,8Z,11Z,14Z,17Z))

Source identifiers: BiGG PLDAGAT_EPA_EPA_EPA_PC_7_c
MetaNetX MNXR161122
